HIF target genes encode proteins involved in critical aspects of cancer progression
Hypoxia-inducible factors: mediators of cancer progression and targets for cancer therapy. Gregg L. Semenza. Trends Pharmacol Sci. ;33(4):207-214. PMC3437546, F2

HIF target genes encode proteins involved in critical aspects of cancer progression. The list of HIF-regulated genes (shown in red) is intended to be illustrative rather than comprehensive. (A) HIF target genes (locus abbreviations in parentheses) that promote cell immortalization, stem cell self-renewal, and autocrine growth and survival include those encoding adrenomedullin (ADM), endothelin 1 (EDN1), erythropoietin (EPO), glucose-6-phosphate isomerase (GPI), insulin-like growth factor 2 (IGF2), octamer binding protein 4 (OCT4), phosphoglycerate mutase (PGM), telomerase (TERT), transforming growth factor α (TGFA), and vascular endothelial growth factor (VEGF). (B) HIF-1 target genes involved in metabolic reprogramming include glucose transporter 1 and 3 (GLUT1, GLUT3), hexokinase 1 and 2 (HK1, HK2), glycolytic enzymes aldolase A (ALDOA), enolase 1 (ENO1), glyceraldehyde-3-phosphate dehydrogenase (GAPDH), phosphofructokinase L (PFKL), phosphoglycerate kinase 1 (PGK1), pyruvate kinase M2 (PKM2), and lactate dehydrogenase A (LDHA). The enzymatic activity of pyruvate dehydrogenase (PDH) is inhibited by PDH kinase 1 (PDK1), thereby blocking the conversion of pyruvate to acetyl coenzyme A (AcCoA) for entry into the tricarboxylic acid (TCA) cycle. Two members of the BCL2 family of mitochondrial proteins (BNIP3, BNIP3L) trigger mitochondrial selective autophagy. Lactate and hydrogen ion (H+) generated by glycolysis are effluxed from the cell through the activity of the monocarboxylate transporter 4 (MCT4), sodium-hydrogen exchanger 1 (NHE1), and carbonic anhydrase 9 (CAR9). HIF-1 may also regulate the expression of the transketolase (TKT) and TKT-like 2 (TKTL2) enzymes of the non oxidative arm of the pentose phosphate pathway (PPP). (C) HIFs stimulate tumor vascularization by activating transcription of the genes encoding VEGF, stromal-derived factor 1 (SDF1), placental growth factor (PGF), platelet-derived growth factor B (PDGFB), and angiopoietin 1 and 2 (ANGPT1, ANGPT2). (D) HIF target genes that promote epithelial mesenchymal transition include inhibitor of differentiation 2 (ID2), snail 1 and 2 (SNAI1, SNAI2), transcription factor 3 (TCF3), TGFA, vimentin (VIM), and zinc finger E-box-binding homeobox 1 and 2 (ZEB1, ZEB2). (E) HIF target genes promoting invasion and metastasis include those encoding autocrine motility factor (AMF; also known as GPI), angiopoietin- like 4 (ANGPTL4), cathepsin C (CTSC), lysyl oxidase (LOX), LOX-like 2 and 4 (LOXL2, LOXL4), L1 cell adhesion molecule (L1CAM), Met proto-oncogene/hepatocyte growth factor receptor (MET), matrix metalloproteinase 2, 9, and 14 (MMP2, MMP9, MMP14), and the urokinase plasminogen activator receptor (PLAUR).

Text mining of the figure suggests these Homo sapiens genes: ADM, TKTL2, ALDOA, PFKL, EDN1, TERT, EPO, ENO1, GPI, TGFA, GAPDH, IGF2, LDHA, PDK1, BNIP3, BNIP3L, PDGFB, ANGPT1, ANGPT2, ID2, VIM, SNAI1, SNAI2, CTSC, MMP2, ZEB2, TCF3, LOX, MMP9, MMP14, LOXL2, PLAUR
